A biochemical reaction

Equation:
(S)-Malate + NADP+ <=> Pyruvate + CO2 + NADPH + H+

Compounds:
- NADPH (C00005, C21H30N7O17P3)
- NADP+ (C00006, C21H29N7O17P3)
- CO2 (C00011, CO2)
- Pyruvate (C00022, C3H4O3)
- H+ (C00080, H)
- (S)-Malate (C00149, C4H6O5)

Substrate-product pairs:
- NADPH / NADP+ (RC00001)
- Pyruvate / (S)-Malate (RC00105)

Pathways:
- Pyruvate metabolism (map00620)
- Carbon fixation by Calvin cycle (map00710)
- Metabolic pathways (map01100)
- Microbial metabolism in diverse environments (map01120)
- Carbon metabolism (map01200)

Modules:
- CAM (Crassulacean acid metabolism), light (M00169)
- C4-dicarboxylic acid cycle, NADP - malic enzyme type (M00172)

Name of this reaction: (S)-malate:NADP+ oxidoreductase(oxaloacetate-decarboxylating)
KEGG reaction R00216

Enzymes:
- malate dehydrogenase (oxaloacetate-decarboxylating) (NADP+) (EC 1.1.1.40)

Orthologs:
- malate dehydrogenase (oxaloacetate-decarboxylating)(NADP+) (maeB, K00029): human ME3, ME1; Arabidopsis NADP-ME4, NADP-ME1, NADP-ME2, NADP-ME3; E. coli maeB

Cross-references:
- RHEA: 18256
